This figure shows a simplified overview of nitric oxide (NO) pathway with most of the molecular steps
L-Arginine-Nitric Oxide-Asymmetric Dimethylarginine Pathway and the Coronary Circulation: Translation of Basic Science Results to Clinical Practice. Attila Cziráki, et al. Front Pharmacol. 2020;11:569914. PMC7550781, F1

This figure shows a simplified overview of nitric oxide (NO) pathway with most of the molecular steps. The substrate for nitric oxide synthases, the amino-acid L-arginine can enter into three main metabolic pathways. It is either used by arginase, producing urea, and L-ornithine or used by nitric oxide synthase (NOS) to produce NO or methylated, producing methylated L-arginines, which being a false substrate inhibit NOS. Other metabolic pathways are connected that are modifying the level of NO or affected by NO.

Possible Homo sapiens genes, matched automatically to the figure's text: HRAS, KRAS, NRAS, DDAH1, SOD2, SOD1, SOD3
